# JNK subfamily
Class: enzyme

Members:
- mitogen-activated protein kinase 8: MAPK8 (mitogen-activated protein kinase 8)
- mitogen-activated protein kinase 9: MAPK9 (mitogen-activated protein kinase 9)
- mitogen-activated protein kinase 10: MAPK10 (mitogen-activated protein kinase 10)